UDP-D-glucose:abscisate beta-D-glucosyltransferase
KEGG reaction R07575

Equation
Abscisate + UDP-glucose <=> Abscisic acid glucose ester + UDP

Compounds
  UDP (C00015, C9H14N2O12P2)
  UDP-glucose (C00029, C15H24N2O17P2)
  Abscisate (C06082, C15H20O4)
  Abscisic acid glucose ester (C15970, C21H30O9)

Substrate-product pairs
  UDP / UDP-glucose (RC00005)
  Abscisate / Abscisic acid glucose ester (RC00523)

Pathways
  Carotenoid biosynthesis (map00906)
  Metabolic pathways (map01100)
  Biosynthesis of secondary metabolites (map01110)

Enzymes
  abscisate beta-glucosyltransferase (EC 2.4.1.263)

Orthologs
  abscisate beta-glucosyltransferase (AOG, K14595)

Cross-references
  RHEA: 31034
